# NLRC4 mutation
KEGG variant 58484v1, Homo sapiens
Type: Gain of function
Gene: NLRC4  NLR family CARD domain containing 4

Variations:
  mutations; OmimVar: 606831

Networks:
  NLR signaling (nt06521)

Diseases:
  NLRC4 inflammasomopathy (H01748)
  Familial cold autoinflammatory syndrome (H02159)

References:
  Masumoto J et al. Molecular biology of autoinflammatory diseases. Inflamm Regen 41:33 (2021) PMID:34635190
  Harapas CR et al. An Update on Autoinflammatory Diseases: Inflammasomopathies. Curr Rheumatol Rep 20:40 (2018) PMID:29846819
